Aconitine
Rattus norvegicus, Comparative Toxicogenomics Database, MeSH D000157

Aconitine results in increased expression of protein:
- Aak1, Aars2, Acbd3, Dap, Actbl2, Ago1, Alad, Aldh3a2, Aldoc, Alkbh3, Amacr, Ank1, Ankrd13a, Ap2m1, Apobec1, Arfgap3, Armc8, Arpp19, Atp6v0d1, Atp6v1f, Azgp1, Babam1, Bcap29, Bcap31, Bin1, Brox, Btbd1, C18h18orf32, C1h11orf58, Ca2, Ca4, Cacnb2, Camk1, Card19, Casp1, Ccdc43, Ccdc9b, Cep170b, Cfhr1, Cgn, Cirbp, Clec14a, Clta, Col5a1, Col5a2, Commd9, Cope, Cox20, Cox6c, Cpne1, Cr1l, Crk, Ctps1, Ctsa, Cul1, Cuta, Dcakd, Ddx3y, Dera, Dlg5, Dnah12, Dnaja1, Dnajb4, Dnajc16, Dnajc30, Dok4, Ehhadh, Eif2s3, Epb42, Epm2a, Eps15l1, Esam, Fabp3, Fadd, Faf2, Antkmt, Fat3, Fbln5, Fdx1, Fhod3, Flot1, Fn1, Fto, Gar1, Gck, Glrx5, Gna13, Golgb1, Grsf1, Gsta3, Gucy1b1, H1f4, H1f2, H2BC26, H4f3, Hacd1, Hacl1, HBA1, Hba-a2, Hdgfl3, Hebp1, Hnrnpll, Hnrnpu, Hpdl, Hsd17b11, Hsd17b4, Hspa4l, Igh-6, Il18, Il1b, Ilf3, Inppl1, Khdrbs3, Kifbp, Kin, Klhl29, Kng1, Lamp1, Lpl, Lrpprc, Lrriq3, Lrrn4, Luc7l3, Lyrm2, Lyz2, Map4k4, Map7d1, Mcat, Mcu, Mfap2, Micos10, Mob4, Mrpl13, Mrpl20, Mrps7, Mt2-ps1, Mtf2, Myh1, Myh7, Naa35, Napepld, Ndrg1, Ndufab1, Ndufaf5, Ndufaf7, Nek9, Niban2, Nlrp3, Nod1, Nod2, Nop56 (PMID 33236894)
- Nucks1, Nudt2, Nutf2, Osbp, Otud4, Palm, Pcca, Pcnt, Pcyox1, Pdap1, Pdlim3, Pdlim4, Pdlim7, Pds5b, Pm20d2, Pon2, Ppm1b, Ppp1r13l, Ppp2r2b, Prpf31, Prpf4, Ptbp1, Pum3l1, Pxdn, Pyurf, Rab35, Rabl6, Ralb, Rbp4, Rbpms, Rela, Rheb, Ripk2, Rnf7, Rpl36, Rras, S100a9, Sdf2l1, Secisbp2l, Sema3c, Sephs1, Sf3a1, Sh2b1, Sirt2, Slc25a20, Slc4a1, Smpx, Smyd5, Sptan1, Srp68, Srsf6, Ssbp1, Stat4, Stx12, Tax1bp3, Tgoln2, Thbd, Timm29, Tmod4, Tmpo, Tmx1, Tnrc6b, Trim21, Tsn, Ttr, Uaca, Ube2f, Ube3a, Ubl5, Ubqln2, Unc45a, Usp13, Usp4, Usp9x, Vamp8, Vapb, Vbp1, Vps37c, Wdr37, Yap1, Zdbf2, Zfp207, Zfp692 (PMID 33236894)
- Bax, Casp3, Casp9, Tp53 (PMID 24840785)
- Hes1, Myc, Notch1 (PMID 32234357)

Aconitine results in decreased expression of protein:
- Acot7, Acot9, Acta1, Adprh, Agpat3, Aif1, Aimp2, Anks1a, Ano10, Anp32a, Apoc2, Apoc3, Apom, Apool, Arhgap1, Arpc1b, Arpc2, Atp1b3, Atp5mk, Atp5pb, Atp5pf, Atpaf2, Bst2, Btf3, C6, Cab39, Cacna1c, Ccdc163, Cd200, Cd93, Cdk5rap2, Cfl1, Clic1, Cops2, Cops7a, Coq10a, Cox15, Crocc, Crppa, Csnk2a1, Ctsc, Dctn5, Ddx39b, Dhrs7c, Dmac2l, Dnajc5, Dpm1, Dpysl3, Dync1i2, Dynll1, Efr3a, Eif4a2, Elac2, Eloc, Entpd2, Exoc8, Fam162a, Fitm2, Fkbp10, Fundc2, Gbp1, Gbp2, Gmpr, Gnb3, Hbb-b1, Hdac2, Hhatl, Hk1, Hmbs, Iah1, Iars1, Ifit3, Inpp5a, Jam3, Jph1, Klkb1, Ldha, Lgmn, Lgsn, Lims1, Luzp1, Ly6e, Magohb, Maip1, Mgst1, Mrpl22, Mrpl37, Mrpl40, Mrpl46, Mrps10, Mrps22, Mrps33, Mtch2, Mtif2, Mtmr2, Mx2, Myg1, Myl4, Naga, mt-Nd1, mt-Nd3, mt-Nd4l, mt-Nd5, Nit2, Nppa, Nudt8, Oas1a, Ogfod3, Oxa1l, Pabpc1, Pabpc4, Paip1, Parl, Parm1, Parp12, Parp14, Pcbp3, Pdk4, Penk, Pitpnb, Plcb4, Plin2, Plin4, Pln, Plod3, Ppp2r5d, Psmd12, Psmd7, Pspc1, Ptrh2, Pxmp2, Pyroxd2, Qdpr, Rab10, Rabgap1l, Raly, Ran, Rbm3, Rcn1, Rig1, Rmdn1, Rnf213, Rpa3, Rpl7, Rplp1, Rpn2, RT1-A2, Rwdd1, Sars1, Scpep1 (PMID 33236894)
- Sec61a1, Septin11, Septin4, Serpina6, Serpinf1, Slc25a19, Slc25a20, Slc28a2, Slc33a1, Stat1, Stat2, Stxbp1, Syngr2, Tardbp, Tbc1d5, Tescl, Tfrc, Thrap3, Tm9sf2, Tmed4, Tmem126a, Tmem167a, Tmem182, Tmem186, Tmem38a, Tmem65, Tomm22, Tpmt, Trak1, Trappc3, Trappc4, Trim25, Ttc39b, Tuba4a, Txnip, Uba2, Ube2d3, Ufl1, Ufm1, Upp1, Uqcc1, Uqcr10, Vdac2, Vdac3, Vps26c, Wfs1, Xpo1 (PMID 33236894)
- Bcl2 (PMID 24840785)

Aconitine results in decreased expression of mRNA:
- Cyp17a1, Hsd17b3, Hsd3b1, Scarb1 (PMID 31499053)

Aconitine affects the expression of mRNA:
- Hcn4 (PMID 32234357)

Aconitine affects the expression of protein:
- Hcn4 (PMID 32234357)

Aconitine results in increased expression of protein modified form:
- Notch1 (PMID 32234357)

Aconitine results in increased expression of mRNA:
- Rps6kb1 (PMID 28099878)

Interactions in context:
- NLRP3 protein affects the reaction [Aconitine results in increased expression of CASP1 protein] (PMID 33236894)
- NOD1 protein affects the reaction [Aconitine results in increased expression of CASP1 protein] (PMID 33236894)
- NOD2 protein affects the reaction [Aconitine results in increased expression of CASP1 protein] (PMID 33236894)
- Aconitine affects the reaction [NOTCH1 protein modified form binds to HCN4 promoter] (PMID 32234357)
- crenigacestat affects the reaction [Aconitine affects the expression of HCN4 protein] (PMID 32234357)
- crenigacestat inhibits the reaction [Aconitine results in increased expression of HES1 protein] (PMID 32234357)
- NLRP3 protein affects the reaction [Aconitine results in increased expression of IL18 protein] (PMID 33236894)
- NOD1 protein affects the reaction [Aconitine results in increased expression of IL18 protein] (PMID 33236894)
- NOD2 protein affects the reaction [Aconitine results in increased expression of IL18 protein] (PMID 33236894)
- NLRP3 protein affects the reaction [Aconitine results in increased expression of IL1B protein] (PMID 33236894)
- NOD1 protein affects the reaction [Aconitine results in increased expression of IL1B protein] (PMID 33236894)
- NOD2 protein affects the reaction [Aconitine results in increased expression of IL1B protein] (PMID 33236894)
- Aconitine results in increased expression of and results in increased phosphorylation of MAPK1 protein (PMID 24840785)
- Aconitine results in increased expression of and results in increased phosphorylation of MAPK3 protein (PMID 24840785)
- NOD1 protein affects the reaction [Aconitine results in increased expression of NLRP3 protein] (PMID 33236894)
- NOD2 protein affects the reaction [Aconitine results in increased expression of NLRP3 protein] (PMID 33236894)
- crenigacestat inhibits the reaction [Aconitine results in increased expression of NOTCH1 protein modified form] (PMID 32234357)
- TRPA1 results in increased susceptibility to [Vehicle Emissions co-treated with Aconitine] (PMID 21377951)

Effects on cell and tissue processes:
- Aconitine affects alanine metabolic process, in Heart (PMID 33236894)
- [Aconitine affects alanine metabolic process] which results in increased abundance of Alanine, in Heart (PMID 33236894)
- Aconitine inhibits the reaction [8-Bromo Cyclic Adenosine Monophosphate results in increased androgen biosynthetic process], in Leydig Cells, Cells, Cultured (PMID 31499053)
- Aconitine inhibits the reaction [Androstenedione results in increased androgen biosynthetic process], in Leydig Cells, Cells, Cultured (PMID 31499053)
- Aconitine inhibits the reaction [LHB protein results in increased androgen biosynthetic process], in Leydig Cells, Cells, Cultured (PMID 31499053)
- Aconitine inhibits the reaction [Pregnenolone results in increased androgen biosynthetic process], in Leydig Cells, Cells, Cultured (PMID 31499053)
- Aconitine inhibits the reaction [Progesterone results in increased androgen biosynthetic process], in Leydig Cells, Cells, Cultured (PMID 31499053)
- Aconitine affects carnitine metabolic process, in Heart (PMID 33236894)
- [Aconitine affects carnitine metabolic process] which results in increased abundance of Carnitine, in Heart (PMID 33236894)
- Aconitine affects carnosine metabolic process, in Heart (PMID 33236894)
- [Aconitine affects carnosine metabolic process] which results in increased abundance of Carnosine, in Heart (PMID 33236894)
- Aconitine affects cellular calcium ion homeostasis, in Heart, Cell Line (PMID 31975431)
- Aconitine affects creatine metabolic process, in Heart (PMID 33236894)
- [Aconitine affects creatine metabolic process] which results in increased abundance of Creatine, in Heart (PMID 33236894)
- Aconitine affects deoxyguanosine metabolic process, in Heart (PMID 33236894)
- [Aconitine affects deoxyguanosine metabolic process] which results in increased abundance of 8-Hydroxy-2'-Deoxyguanosine, in Heart (PMID 33236894)
- Aconitine affects epinephrine metabolic process, in Heart (PMID 33236894)
- [Aconitine affects epinephrine metabolic process] which results in increased abundance of Epinephrine, in Heart (PMID 33236894)
- Aconitine affects glutamate metabolic process, in Heart (PMID 33236894)
- [Aconitine affects glutamate metabolic process] which results in decreased abundance of Glutamic Acid, in Heart (PMID 33236894)
- Aconitine affects glutamine metabolic process, in Heart (PMID 33236894)
- [Aconitine affects glutamine metabolic process] which results in decreased abundance of Glutamine, in Heart (PMID 33236894)
- Aconitine affects glutathione metabolic process, in Heart (PMID 33236894)
- [Aconitine affects glutathione metabolic process] which results in increased abundance of Glutathione Disulfide, in Heart (PMID 33236894)
- Aconitine affects glycine metabolic process, in Heart (PMID 33236894)
- [Aconitine affects glycine metabolic process] which results in decreased abundance of dimethylglycine, in Heart (PMID 33236894)
- Aconitine affects guanine metabolic process, in Heart (PMID 33236894)
- [Aconitine affects guanine metabolic process] which results in increased abundance of Guanine, in Heart (PMID 33236894)
- Aconitine affects heart contraction, in Myocytes, Cardiac, Cells, Cultured (PMID 28099878)
- Aconitine results in increased heart contraction, in Heart Ventricles, Muscle Cells, Cells, Cultured (PMID 32234357)
- crenigacestat inhibits the reaction [Aconitine results in increased heart contraction], in Heart Ventricles, Muscle Cells, Cells, Cultured (PMID 32234357)
- Aconitine affects histidine metabolic process, in Heart (PMID 33236894)
- [Aconitine affects histidine metabolic process] which results in increased abundance of Histidine, in Heart (PMID 33236894)
- Aconitine affects hypoxanthine metabolic process, in Heart (PMID 33236894)
- [Aconitine affects hypoxanthine metabolic process] which results in increased abundance of Hypoxanthine, in Heart (PMID 33236894)
- Aconitine results in increased negative regulation of androgen biosynthetic process, in Leydig Cells, Cells, Cultured (PMID 31499053)
- Aconitine results in increased negative regulation of testosterone secretion, in Serum (PMID 31499053)
- Aconitine affects palmitic acid metabolic process, in Heart (PMID 33236894)
- [Aconitine affects palmitic acid metabolic process] which results in increased abundance of Palmitic Acid, in Heart (PMID 33236894)
- Aconitine affects pantothenate metabolic process, in Heart (PMID 33236894)
- [Aconitine affects pantothenate metabolic process] which results in increased abundance of Pantothenic Acid, in Heart (PMID 33236894)
- [Aconitine affects pantothenate metabolic process] which results in increased abundance of phosphopantothenic acid, in Heart (PMID 33236894)
- Aconitine results in increased positive regulation of apoptotic process, in Heart Ventricles, Myocytes, Cardiac (PMID 24840785)
- Aconitine results in increased positive regulation of apoptotic process, in Leydig Cells, Cells, Cultured (PMID 31499053)
- Aconitine results in increased positive regulation of apoptotic process, in Heart, Cell Line (PMID 31975431)
- Aconitine results in increased positive regulation of cell death, in Heart Ventricles, Myocytes, Cardiac (PMID 24840785)
- Aconitine results in increased positive regulation of cytosolic calcium ion concentration, in Heart Ventricles, Myocytes, Cardiac (PMID 24840785)
- Aconitine results in increased positive regulation of heart contraction, in Heart (PMID 24840785)
- Aconitine results in increased positive regulation of reactive oxygen species biosynthetic process, in Leydig Cells, Cells, Cultured (PMID 31499053)
- Aconitine affects reactive oxygen species metabolic process, in Heart Ventricles, Muscle Cells, Cells, Cultured, Mitochondria (PMID 32234357)
- [Aconitine affects reactive oxygen species metabolic process] which results in increased abundance of Reactive Oxygen Species, in Heart Ventricles, Muscle Cells, Cells, Cultured, Mitochondria (PMID 32234357)
